An enzyme

Reaction:
a 2-oxocarboxylate + CoA + 2 oxidized ferredoxin = an acyl-CoA + CO2 + 2 reduced ferredoxin + 2 H+

Reactions in KEGG:
2 Reduced ferredoxin + Acetyl-CoA + CO2 + 2 H+ <=> 2 Oxidized ferredoxin + Pyruvate + CoA (R01196)
2 Reduced ferredoxin + Succinyl-CoA + CO2 + 2 H+ <=> 2 Oxidized ferredoxin + 2-Oxoglutarate + CoA (R01197)
2-Oxo acid + CoA + 2 Oxidized ferredoxin <=> Acyl-CoA + CO2 + 2 Reduced ferredoxin + 2 H+ (R10516)

Substrates:
2-oxocarboxylate; CoA; oxidized ferredoxin

Products:
acyl-CoA; CO2; reduced ferredoxin; H+

Pathways:
Glycolysis / Gluconeogenesis (map00010)
Citrate cycle (TCA cycle) (map00020)
Pyruvate metabolism (map00620)
Butanoate metabolism (map00650)
Metabolic pathways (map01100)
Biosynthesis of secondary metabolites (map01110)
Microbial metabolism in diverse environments (map01120)

Name of this enzyme: 2-oxoacid oxidoreductase (ferredoxin)
EC 1.2.7.11
Class: Oxidoreductases > Acting on the aldehyde or oxo group of donors > With an iron-sulfur protein as acceptor
Systematic name: 2-oxocarboxylate:ferredoxin 2-oxidoreductase (decarboxylating, CoA-acylating)
Also called: OFOR

Comment:
Contains thiamine diphosphate and [4Fe-4S] clusters [2]. This enzyme is a member of the 2-oxoacid oxidoreductases, a family of enzymes that oxidatively decarboxylate different 2-oxoacids to form their CoA derivatives, and are differentiated based on their substrate specificity. For example, see EC 1.2.7.3, 2-oxoglutarate synthase and EC 1.2.7.7, 3-methyl-2-oxobutanoate dehydrogenase (ferredoxin).

Orthologs:
2-oxoglutarate/2-oxoacid ferredoxin oxidoreductase subunit beta (korB, oorB, K00175)
2-oxoglutarate/2-oxoacid ferredoxin oxidoreductase subunit alpha (korA, oorA, K00174)

History:
EC 1.2.7.11 created 2013

References:
Kerscher L and Oesterhelt D. Purification and properties of two 2-oxoacid:ferredoxin oxidoreductases from Halobacterium halobium. Eur J Biochem 116:587-94 (1981) PMID:6266826
Zhang Q et al. 2-oxoacid:ferredoxin oxidoreductase from the thermoacidophilic archaeon, Sulfolobus sp. strain 7. J Biochem 120:587-99 (1996) PMID:8902625
Fukuda E et al. Role of a highly conserved YPITP motif in 2-oxoacid:ferredoxin oxidoreductase: heterologous expression of the gene from Sulfolobus sp.strain 7, and characterization of the recombinant and variant enzymes. Eur J Biochem 268:5639-46 (2001) PMID:11683888
Fukuda E and Wakagi T. Substrate recognition by 2-oxoacid:ferredoxin oxidoreductase from Sulfolobus sp.  strain 7. Biochim Biophys Acta 1597:74-80 (2002) PMID:12009405
Nishizawa Y et al. Gene expression and characterization of two 2-oxoacid:ferredoxin oxidoreductases from Aeropyrum pernix K1. FEBS Lett 579:2319-22 (2005) PMID:15848165
Park YJ et al. Purifications and characterizations of a ferredoxin and its related 2-oxoacid:ferredoxin oxidoreductase from the hyperthermophilic archaeon, Sulfolobus solfataricus P1. J Biochem Mol Biol 39:46-54 (2006) PMID:16466637
